One subsystem of Torres2019 - Contextualized P. pastoris GSMM under glucose growth and various oxygenation levels (BioModels MODEL1910040001), a genome-scale metabolic model of Komagataella pastoris: 20 reactions and 8 genes.

reaction | equation | compartment | EC | gene rule | PMID
3-Isopropylmalate 3-methyltransferase | S-Adenosyl-L-methionine + 3-Carboxy-2-hydroxy-4-methylpentanoate -> S-Adenosyl-L-homocysteine + 3-isopropylmalate-methyl-ester | cytosol | - | COBRAProtein282 | -
3-Methyl-2-oxobutanoate decarboxylase | H+ + 3-Methyl-2-oxobutanoate -> CO2 + 2-methylpropanal | cytosol | 4.1.1.72 | COBRAProtein213 | -
aldehyde dehydrogenase (isobutyl alcohol, NAD) | H+ + NADH + 2-methylpropanal -> NAD+ + Isobutyl alcohol | cytosol | 1.1.1.1 | COBRAProtein290 or COBRAProtein291 | -
aldehyde dehydrogenase (isobutyl alcohol, NADP) | H+ + NADPH + 2-methylpropanal -> NADP + Isobutyl alcohol | cytosol | 1.1.1, 1.1.1.1, 1.1.1.21 | COBRAProtein292 | -
4-Methyl-2-oxopentanoate decarboxylase | H+ + 4-Methyl-2-oxopentanoate -> CO2 + 3-Methylbutanal | cytosol | 4.1.1.1 | COBRAProtein213 or COBRAProtein212 | -
aldehyde dehydrogenase (isoamyl alcohol, NAD) | H+ + NADH + 3-Methylbutanal -> NAD+ + Isoamyl alcohol | cytosol | 1.1.1.1, 1.1.1.265 | COBRAProtein290 or COBRAProtein291 | -
aldehyde dehydrogenase (isoamyl alcohol, NADP) | H+ + NADPH + 3-Methylbutanal -> NADP + Isoamyl alcohol | cytosol | 1.1.1.265 | COBRAProtein292 | -
Isoamyl acetate-hydrolyzing esterase | H2O + Isoamyl acetate -> H+ + Acetate + Isoamyl alcohol | cytosol | 3.1 | COBRAProtein289 | -
Isobutyl acetate-hydrolyzing esterase | H2O + isobutyl acetate -> H+ + Acetate + Isobutyl alcohol | cytosol | 3.1 | COBRAProtein289 | -
Ethyl acetate-hydrolyzing esterase | H2O + ethylacetate -> H+ + Acetate + Ethanol | cytosol | - | COBRAProtein289 | -
aldehyde dehydrogenase (2-methylbutanol, NAD) | H+ + NADH + 2-Methylbutanal -> NAD+ + 2-methyl-1-butanol | cytosol | 1.1.1.1, 1.1.1.2 | COBRAProtein290 or COBRAProtein291 | -
aldehyde dehydrogenase (2-methylbutanol, NAD), mitochondrial | H+ + NADH + 2-Methylbutanal -> NAD+ + 2-methyl-1-butanol | mitochondria | 1.1.1.1, 1.1.1.2 | COBRAProtein290 | -
aldehyde dehydrogenase (2-methylbutanol, NADP) | H+ + NADPH + 2-Methylbutanal -> NADP + 2-methyl-1-butanol | cytosol | 1.1.1.2, 1.1.1.21 | COBRAProtein277 or COBRAProtein292 | -
aldehyde dehydrogenase (isobutyl alcohol, NAD), mitochondrial | H+ + NADH + 2-methylpropanal -> NAD+ + Isobutyl alcohol | mitochondria | 1.1.1.1 | COBRAProtein290 | -
aldehyde dehydrogenase (isoamyl alcohol, NAD), mitochondrial | H+ + NADH + 3-Methylbutanal -> NAD+ + Isoamyl alcohol | mitochondria | 1.1.1.1, 1.1.1.265 | COBRAProtein290 | -
aldehyde dehydrogenase (2-phenylethanol, NAD) | H+ + NADH + Phenylacetaldehyde -> NAD+ + 2-Phenylethanol | cytosol | 1.1.1.1, 1.1.1.90 | COBRAProtein290 or COBRAProtein291 | -
aldehyde dehydrogenase (2-phenylethanol, NAD), mitochondrial | H+ + NADH + Phenylacetaldehyde -> NAD+ + 2-Phenylethanol | mitochondria | 1.1.1.1, 1.1.1.90 | COBRAProtein290 | -
aldehyde dehydrogenase (2-phenylethanol, NADP) | H+ + NADPH + Phenylacetaldehyde -> NADP + 2-Phenylethanol | cytosol | 1.1.1, 1.1.1.21 | COBRAProtein292 | -
aldehyde dehydrogenase (tryptophol, NAD) | H+ + NADH + Indole-3-acetaldehyde -> NAD+ + Indole-3-ethanol | cytosol | 1.1.1.190 | COBRAProtein290 or COBRAProtein291 | -
aldehyde dehydrogenase (tryptophol, NAD), mitochondrial | H+ + NADH + Indole-3-acetaldehyde -> NAD+ + Indole-3-ethanol | mitochondria | 1.1.1.190 | COBRAProtein290 | -

Subsystem: Complex Alcohol Metabolism